4-Methylaminobutanal
KEGG compound C10974

## Properties
* Formula: C5H11NO
* Exact mass: 101.0841
* Mol weight: 101.15

## Reactions
* N-Methylputrescine + Oxygen + H2O <=> 4-Methylaminobutanal + Hydrogen peroxide + Ammonia (R05334, EC 1.4.3.22)
* 4-Methylaminobutanal <=> 1-Methylpyrrolinium + H2O (R05335)

## Cross-references
* PubChem: 13157
* NIKKAJI: J492.785K
